L-proline biosynthesis in Colwellia psychrerythraea (strain 34H / ATCC BAA-681) (Vibrio psychroerythus)

Class: Amino-acid biosynthesis

Sub-pathway: L-glutamate 5-semialdehyde from L-glutamate
Step 2 of 2: Gamma-glutamyl phosphate reductase, gene proA (CPS_4833), UniProt Q47UQ0, EC 1.2.1.41
  L-glutamate 5-semialdehyde + phosphate + NADP(+) = L-glutamyl 5-phosphate + NADPH + H(+) [RHEA:19541]
  Location: Cytoplasm
  Function: Catalyzes the NADPH-dependent reduction of L-glutamate 5-phosphate into L-glutamate 5-semialdehyde and phosphate. The product spontaneously undergoes cyclization to form 1-pyrroline-5-carboxylate.
  Evidence for the pathway: by sequence model
